# alcohol dehydrogenase (quinone), cytochrome c subunit
KEGG ortholog K22474
Symbol: adhB
EC: 1.1.5.5

Reactions catalysed
* Ethanol + Ubiquinone <=> Acetaldehyde + Ubiquinol (R09479)

Pathways
* Glycolysis / Gluconeogenesis (map00010)
* Pyruvate metabolism (map00620)
* Metabolic pathways (map01100)
* Biosynthesis of secondary metabolites (map01110)
* Microbial metabolism in diverse environments (map01120)

Functional classification
* Enzymes > 1. Oxidoreductases > 1.1  Acting on the CH-OH group of donors > 1.1.5  With a quinone or similar compound as acceptor > 1.1.5.5  alcohol dehydrogenase (quinone)

Genes in model organisms
* Pseudomonas aeruginosa PAO1: PA2266

Cross-references
* COG: COG2010

References
* Kondo K and Horinouchi S. Characterization of the genes encoding the three-component membrane-bound alcohol dehydrogenase from Gluconobacter suboxydans and their expression in Acetobacter pasteurianus. Appl Environ Microbiol 63:1131-8 (1997) PMID:9055427
* Matsushita K et al. A tightly bound quinone functions in the ubiquinone reaction sites of quinoprotein alcohol dehydrogenase of an acetic acid bacterium, Gluconobacter suboxydans. Biosci Biotechnol Biochem 72:2723-31 (2008) doi:10.1271/bbb.80363
